9-Hydroxy-3,4-dichlorodibenzofuran
KEGG compound C15246
Also called: 6,7-Dichloro-1-dibenzofuranol

## Properties
Formula: C12H6Cl2O2
Exact mass: 251.9745
Mol weight: 253.0808

## Cross-references
PubChem: 17396243
ChEBI: 79748
NIKKAJI: J2.791.424A
